IMD2 (SGD:S000001259)
Organism: Saccharomyces cerevisiae S288C
Type: Gene Ontology causal activity model

Annotated activities:
- IMD2 has IMP dehydrogenase activity [PMID 11441018]
- IMD2 has chromatin binding [PMID 20097157]
- IMD2 has mRNA binding [PMID 23222640]
- IMD2 acts in GTP biosynthetic process [PMID 11441018]
Other statements:
- IMD2 (located in chromatin) [PMID 20097157]
- IMD2 (located in cytoplasm) [PMID 23222640]